Salmonella enterica serotype O:3,10 O antigen biosynthesis (MetaCyc pathway; reactions matched in BKMS-react)

1. UDP-alpha-D-galactose + undecaprenyl phosphate = UMP + alpha-D-galactosyl-diphosphoundecaprenol
   enzyme: undecaprenyl-phosphate galactose phosphotransferase (EC 2.7.8.6)
   note: natural substrates
   ids: KEGG R01535; MetaCyc 2.7.8.6-RXN; BRENDA BR48094
2. GDP-alpha-D-mannose + alpha-L-Rha-(1->3)-alpha-D-Gal-PP-Und = GDP + beta-D-Man-(1->4)-alpha-L-Rha-(1->3)-alpha-D-Gal-PP-Und
   enzyme: GDP-Man:alpha-L-Rha-(1->3)-alpha-D-Gal-PP-Und beta-1,4-mannosyltransferase (EC 2.4.1.383)
   note: natural substrates
   ids: MetaCyc RXN-21852; BRENDA BR53240
3. dTDP-beta-L-rhamnose + alpha-D-galactosyl-diphospho-ditrans,octacis-undecaprenol = dTDP + alpha-L-Rha-(1->3)-alpha-D-Gal-PP-Und
   enzyme:  (EC 2.4.1); dTDP-Rha:alpha-D-Gal-diphosphoundecaprenol alpha-1,3-rhamnosyltransferase (EC 2.4.1.377)
   note: natural substrates
   ids: KEGG R08857; MetaCyc RXN-21844; BRENDA BR53234
4. beta-D-Man--(1rarr4)-alpha-L-Rha-(1rarr3)-alpha-D-Gal-PP-Und = Salmonella enterica serotype O:3,10 O antigen + di-trans,octa-cis-undecaprenyl diphosphate + H+
   enzyme:  (EC 2.4.99)
   note: natural substrates, protein
   ids: MetaCyc RXN-22036
5. beta-D-Man--(1rarr4)-alpha-L-Rha-(1rarr3)-alpha-D-Gal-PP-Und + H+ = beta-D-Man--(1rarr4)-alpha-L-Rha-(1rarr3)-alpha-D-Gal-PP-Und + H+
   enzyme: no enzyme assigned
   note: natural substrates
   ids: MetaCyc TRANS-RXN-435
Gene names in square brackets are Swiss-Prot proteins with that EC number.